Curated chemical-gene interactions, Comparative Toxicogenomics Database
Organism: Rattus norvegicus

Interactions in context:
- PON1 protein results in increased hydrolysis of the compound (PMID 15829432)

Compound: decan-4-olide (MeSH C109757)
